Tnfsf13b (MGI:MGI:1344376)
GO-CAM causal activity model. Organism: Mus musculus.

Annotated activities:
- Tnfsf13b acts causally upstream of or within B cell homeostasis [mutant phenotype: PMID 14557413]
- Tnfsf13b acts causally upstream of or within T cell costimulation [direct assay: PMID 15240667]
- Tnfsf13b acts causally upstream of or within regulation of immune response [mutant phenotype: PMID 15368291]
- Tnfsf13b acts causally upstream of or within B cell costimulation [direct assay: PMID 15240667]
- Tnfsf13b acts causally upstream of or within positive regulation of T cell proliferation [direct assay: PMID 15240667]
- Tnfsf13b acts causally upstream of or within positive regulation of B cell proliferation [direct assay: PMID 15240667]
- Tnfsf13b acts causally upstream of or within positive regulation of germinal center formation [mutant phenotype: PMID 14557413]
- Tnfsf13b acts causally upstream of or within immunoglobulin production [genetic interaction: PMID 15485634]